Pathway figure: Graphical abstract
Paper: GPAT3 regulates the synthesis of lipid intermediate LPA and exacerbates Kupffer cell inflammation mediated by the ERK signaling pathway. Guoqiang Fan, et al. Cell Death Dis. 2023 Mar;14(3):208. PMC10039030, F7
Possible Homo sapiens genes, matched automatically to the figure's text: GPAT3

Caption: LPS induced Kupffer cells lipid metabolism remodeling and high GPAT3 expression. GPAT3 plays a critical role in the pro-inflammatory response and mitochondrial function by regulating the synthesis of LPA and up-regulate P-ERK signaling pathway.
